APP (Homo sapiens): relations recorded in PhosphoSitePlus

APP has its phosphorylation controlled by CDK1 [PMID 8131745, 14722157, 17634293, 19602287, 21151996, 24275569 and 3 more]; CDK5 [PMID 10341243, 10936190, 11146006, 11517218, 14557249, 14970211 and 10 more]; FYN [PMID 18083107, 18089558, 18180459, 19534553, 19602287, 19901323 and 15 more]; LRRK2 [PMID 8131745, 14722157, 17634293, 19602287, 21151996, 24275569 and 3 more]; MAPK10 [PMID 10341243, 10936190, 11146006, 11517218, 14557249, 14970211 and 10 more]; MAPK8 [PMID 10341243, 10936190, 11146006, 11517218, 14557249, 14970211 and 10 more]; MAPK9 [PMID 10341243, 10936190, 11146006, 11517218, 14557249, 14970211 and 10 more]; PRKACA [PMID 21527912, 22267728, 25023775, 25556395, 27252381, 28031462 and 3 more]; ROCK2 [PMID 24305806].